Type: complex
Organism: Homo sapiens

Targets:
- [this complex] up-regulates the activity of DNA_repair (phenotype) (indirect). PMID 29175432

Regulator: MLH1/PMS2
Identifier: SIGNOR-C59
Members: MLH1, PMS2